Urea degradation in Anaeromyxobacter sp. (strain K)

Class: Nitrogen metabolism

Sub-pathway: CO(2) and NH(3) from urea (urease route)
Step 1 of 1: Urease subunit alpha, gene ureC (AnaeK_0975), UniProt B4UFU2, EC 3.5.1.5
  urea + 2 H2O + H(+) = hydrogencarbonate + 2 NH4(+) [RHEA:20557]
  Cofactors: Ni cation
  Location: Cytoplasm
  Evidence for the pathway: by sequence model
